Possible Homo sapiens genes, matched automatically to the figure's text: PRKACA, PRKACG, PRKACB, PRKAR2B, PRKAR1B, PRKAR1A, FGFR3, PRKAR2A

Caption: A schematic overview of hippocampal signalling pathways whose modulation by sleep deprivation may contribute to the effects of sleep deprivation on memory formation. (A) Signalling pathways under baseline conditions. (B) Sleep deprivation has been reported to reduce glutamatergic signalling and cholinergic signalling while increasing adenosine levels and GABAergic signalling. Sleep deprivation also attenuates cAMP signalling and CREB-mediated gene transcription. All of these molecular events are shown in a single connected pathway in order to demonstrate how the effects of sleep deprivation could potentially interact to impact learning and memory. Dashed black lines and black arrows pointing down indicate attenuation of the signalling pathway. Red lines and upward pointing arrows indicate an increase of the signalling pathway.
Paper: The impact of sleep deprivation on neuronal and glial signalling pathways important for memory and synaptic plasticity. Robbert Havekes, et al. Cell Signal. ;24(6):1251-1260. PMC3622220, F1
Pathway figure: A schematic overview of hippocampal signalling pathways whose modulation by sleep deprivation may contribute to the effects of sleep deprivation on memory formation
